EC 2.1.1.256: tRNA (guanine(6)-N(2))-methyltransferase

Reaction catalysed:
- guanosine(6) in tRNA + S-adenosyl-L-methionine = N(2)-methylguanosine(6) in tRNA + S-adenosyl-L-homocysteine + H(+)
Other names: m(2)G6 methyltransferase; methyltransferase Trm14
Comments:
- The enzyme specifically methylates guanine(6) at N(2) in tRNA.
Class: Transferases (EC 2.-.-.-) > Transferring one-carbon groups (EC 2.1.-.-) > Methyltransferases (EC 2.1.1.-)
Rhea reactions: guanosine(6) in tRNA + S-adenosyl-L-methionine = N(2)-methylguanosine(6) in tRNA + S-adenosyl-L-homocysteine + H(+) (RHEA:51116)

Swiss-Prot proteins (7 in 7 organisms):
- Archaeoglobus fulgidus (strain ATCC 49558 / DSM 4304 / JCM 9628 / NBRC 100126 / VC-16): trm14 (O28105)
- Bos taurus (Bovine): THUMPD3 (Q2T9W2)
- Homo sapiens (Human): THUMPD3 (Q9BV44)
- Methanocaldococcus jannaschii (strain ATCC 43067 / DSM 2661 / JAL-1 / JCM 10045 / NBRC 100440) (Methanococcus jannaschii): trm14 (Q57880)
- Mus musculus (Mouse): Thumpd3 (P97770)
- Pyrococcus furiosus (strain ATCC 43587 / DSM 3638 / JCM 8422 / Vc1): trm14 (Q8U248)
- Thermus thermophilus (strain ATCC BAA-163 / DSM 7039 / HB27): trmN (Q72IH5)
